OR10P1 (olfactory receptor, family 10, subfamily P, member 1)
Signalling relations curated in SPIKE. Organism: Homo sapiens.

Member of: Olfactory receptors-F10 (family)